Reaction catalysed:
- 17-dehydropreakuammicine + H2O = norfluorocurarine + methanol + CO2
Rhea reactions: 17-dehydropreakuammicine + H2O = norfluorocurarine + methanol + CO2 (RHEA:80899)
Pathways recorded on its proteins:
- Alkaloid biosynthesis (4)

Swiss-Prot proteins (4 in 2 organisms):
- Strychnos nux-vomica (Poison nut) (Strychnine tree): NS1 (P0DO80), NS2 (P0DO81)
- Strychnos sp: NS1 (P0DO89), NS2 (P0DO90)

This is EC 3.1.1.123, dehydropreakuammicine esterase.
Other names: norfluorocurarine synthase
Class: Hydrolases (EC 3.-.-.-) > Acting on ester bonds (EC 3.1.-.-) > Carboxylic ester hydrolases (EC 3.1.1.-)
Comments:
- The enzyme, characterized from the tree Strychnos nux-vomica, participates in the biosynthesis of strychnine.
- The enzyme catalyzes the hydrolysis of a methyl ester, which is followed by the spontaneous decarboxylation of the resulting carboxyl group.
